Pathway figure: Signaling pathways related to fibrocartilageThe complex network of interrelated signaling pathways is involved in the generation of fibrocartilage, including TGFB/SMAD, WNT/Beta-catenin, Hippo, PI3K/AKT, and NFKB
Paper: Fibrocartilage hyalinization: A potential therapeutic strategy for articular fibrocartilage. Jiawei Li, et al. J Orthop Translat. 2025 May;52(NA). PMC12104164, F3
Automatic matches of the figure's words to Homo sapiens gene names (unchecked): MST1, PTEN, PDK1, LATS2, LATS1, RELA, CTNNB1, MTOR, TF, LEF1, TEAD4, TEAD2, TEAD3, TEAD1, COIL

Caption: The signaling pathways related to fibrocartilageThe complex network of interrelated signaling pathways is involved in the generation of fibrocartilage, including TGF-β/SMAD, WNT/β-catenin, Hippo, PI3K/AKT, and NF-κB. The activation of the TGF-β/SMAD signaling pathway can promote the fibrosis of cartilage, synovitis, and osteophyte formation. In the knee joint, the WNT/β-catenin signaling pathway can upregulate the expression of MMPs and Col I and enhance the hypertrophy of chondrocytes. CTGF is the downstream factor of the Hippo/YAP pathway. Thus, the activation of YAP has a positive effect on the expression of Col I and fibrosis. The PI3K/AKT signaling pathway was reported that could promote the fibrosis and hypertrophy of chondrocytes. The NF-κB signaling pathway was identified that related to the increasing Col I, ECM degradation, and cell apoptosis
